Pathway: L-threonine biosynthesis
Organism: Thermococcus gammatolerans (strain DSM 15229 / JCM 11827 / EJ3)

Class: Amino-acid biosynthesis

Sub-pathway: L-threonine from L-aspartate
Step 4 of 5: Homoserine kinase, gene thrB (TGAM_1808), UniProt C5A1P1, EC 2.7.1.39
  L-homoserine + ATP = O-phospho-L-homoserine + ADP + H(+) [RHEA:13985]
  Location: Cytoplasm
  Evidence for the pathway: by sequence model
